protein import into mitochondrial intermembrane space (D.mel)
GO-CAM causal activity model. Organism: Drosophila melanogaster.
The S-S formation and Cu+ loading by Ccs to Sod1 are difficult to order. One way would to model this as a diamond, with activite Sod1 at the end?

Activities in causal order:
1. protein-membrane adaptor activity, enabled by AIF [sequence similarity: GO_REF:0000024]
   input: Mia40 [GO_REF:0000024]
   occurs in: mitochondrial intermembrane space [PMID 18309327]
   part of: protein import into the intermembrane space via the disulfide relay system [PMID 32936885]
   small-molecule activator (+): NADH(2-) (located in mitochondrial intermembrane space)
   directly positively regulates (+) step 10 (Mia40 protein-disulfide reductase activity) [sequence similarity: GO_REF:0000024]

2. activity of Tom5 (part of TOM complex) [no data found: GO_REF:0000015]
   occurs in: mitochondrial outer membrane [PMID 36517509]
   part of: protein import into mitochondrial intermembrane space [PMID 36517509]
   is constitutively upstream of step 7 (Tom40 transmembrane protein transporter activity) [no data found: GO_REF:0000015]; step 4 (mge mitochondrial signal sequence receptor activity) [no data found: GO_REF:0000015]

3. mitochondrial signal sequence receptor activity, enabled by Tom20 (part of TOM complex) [sequence similarity: GO_REF:0000024]
   occurs in: mitochondrial outer membrane [PMID 36517509]
   part of: protein import into mitochondrial intermembrane space [PMID 36517509]
   provides input for step 4 (mge mitochondrial signal sequence receptor activity) [biological aspect of ancestor: GO_REF:0000033]

4. mitochondrial signal sequence receptor activity, enabled by mge (part of TOM complex) [author statement supported by traceable reference: PMID 39575538]
   occurs in: mitochondrial outer membrane [PMID 36517509]
   part of: protein import into mitochondrial intermembrane space [PMID 36517509]
   provides input for step 7 (Tom40 transmembrane protein transporter activity) [sequence similarity: GO_REF:0000024]

5. activity of Tom6 (part of TOM complex) [no data found: GO_REF:0000015]
   occurs in: mitochondrial outer membrane [PMID 36517509]
   part of: protein import into mitochondrial intermembrane space [PMID 36517509]
   is constitutively upstream of step 7 (Tom40 transmembrane protein transporter activity) [no data found: GO_REF:0000015]

6. activity of Tom7 (part of TOM complex) [no data found: GO_REF:0000015]
   occurs in: mitochondrial outer membrane [PMID 36517509]
   part of: protein import into mitochondrial intermembrane space [PMID 36517509]
   is constitutively upstream of step 7 (Tom40 transmembrane protein transporter activity) [no data found: GO_REF:0000015]

7. transmembrane protein transporter activity, enabled by Tom40 (part of TOM complex) [author statement supported by traceable reference: PMID 36517509]
   occurs in: mitochondrial outer membrane [PMID 36517509]
   part of: protein import into mitochondrial intermembrane space [PMID 36517509]
   provides input for step 10 (Mia40 protein-disulfide reductase activity) [author statement supported by traceable reference: PMID 36517509]; step 8 (Ccs protein-disulfide reductase activity) [author statement supported by traceable reference: PMID 36517509]

8. protein-disulfide reductase activity, enabled by Ccs [sequence similarity: GO_REF:0000024]
   input: Ccs [GO_REF:0000024]; Sod1 [GO_REF:0000024]
   occurs in: mitochondrial intermembrane space [GO_REF:0000024]
   part of: protein import into mitochondrial intermembrane space [GO_REF:0000024]
   provides input for step 9 (Ccs superoxide dismutase copper chaperone activity) [sequence similarity: GO_REF:0000024]

9. superoxide dismutase copper chaperone activity, enabled by Ccs [direct assay: PMID 18948262]
   input: Sod1 [GO_REF:0000024]
   occurs in: mitochondrial intermembrane space [GO_REF:0000024]
   part of: protein maturation [PMID 18948262]

10. protein-disulfide reductase activity, enabled by Mia40 [sequence similarity: GO_REF:0000024]
   L-cysteine residue (located in mitochondrial intermembrane space) + Tim8 + Tim9a + Tim9b + CG44194 + Tim10 + Cox17 + Chchd2 + Triap1 + Triap2 + Mia40 + Alr + Ccdc58 + Coa7 + CG34132 + CG5131 + CG42375 + CG42376 + CG42496 + CG42381 + CG4186 => L-cystine residue (located in mitochondrial intermembrane space) [GO_REF:0000024]
   occurs in: mitochondrial intermembrane space [GO_REF:0000111]
   part of: protein import into the intermembrane space via the disulfide relay system [PMID 32936885]
   provides input for step 11 (Alr protein-disulfide reductase activity) [sequence similarity: GO_REF:0000024]

11. protein-disulfide reductase activity, enabled by Alr [sequence similarity: GO_REF:0000024]
   input: Mia40 [GO_REF:0000024]
   occurs in: mitochondrial intermembrane space [PMID 32936885]
   part of: protein import into the intermembrane space via the disulfide relay system [PMID 32936885]
   is constitutively upstream of step 13 (Alr oxidoreductase activity, acting on a sulfur group of donors, cytochrome as acceptor); step 12 (Alr flavin-dependent sulfhydryl oxidase activity)

12. flavin-dependent sulfhydryl oxidase activity, enabled by Alr [evidence: GO_REF:0000002]
   dioxygen (located in mitochondrial intermembrane space) => hydrogen peroxide (located in mitochondrial intermembrane space) [GO_REF:0000002]
   occurs in: mitochondrial intermembrane space [PMID 32936885]
   part of: protein import into the intermembrane space via the disulfide relay system [PMID 32936885]

13. oxidoreductase activity, acting on a sulfur group of donors, cytochrome as acceptor, enabled by Alr [author statement supported by traceable reference: PMID 32936885]
   input: Cyt-c-p [PMID 32936885]
   occurs in: mitochondrial intermembrane space [PMID 32936885]
   part of: protein import into the intermembrane space via the disulfide relay system [PMID 32936885]
   provides input for step 14 (Cyt-c-p electron transfer activity)

14. electron transfer activity, enabled by Cyt-c-p [evidence: GO_REF:0000002]
   occurs in: mitochondrial intermembrane space [PMID 2987802]
   part of: mitochondrial electron transport, cytochrome c to oxygen [GO_REF:0000033]
Other statements:
- mitochondrial intermembrane space

Gene products: AIF, Alr, CG34132, CG4186, CG42375, CG42376, CG42381, CG42496, CG44194, CG5131, Ccdc58, Ccs, Chchd2, Coa7, Cox17, Cyt-c-p, Mia40, Sod1, Tim10, Tim8, Tim9a, Tim9b, Tom20, Tom40, Tom5, Tom6, Tom7, Triap1, Triap2, mge